Curated chemical-gene interactions, Comparative Toxicogenomics Database
Organism: Cavia porcellus

Effects on cell and tissue processes:
- the compound results in increased regulation of membrane potential, in Papillary Muscles (PMID 7685384)

Compound: FPL 64176 (MeSH C071658)
